Pathway: geranyl diphosphate biosynthesis
Organism: Sinapis alba (White mustard) (Brassica hirta)

Class: Isoprenoid biosynthesis

Sub-pathway: geranyl diphosphate from dimethylallyl diphosphate and isopentenyl diphosphate
Step 1 of 1: Geranylgeranyl pyrophosphate synthase, chloroplastic/chromoplastic, gene GGPS1, UniProt Q43133, EC 2.5.1.-, 2.5.1.1, 2.5.1.29, 2.5.1.10
  isopentenyl diphosphate + dimethylallyl diphosphate = (2E)-geranyl diphosphate + diphosphate [RHEA:22408]
  isopentenyl diphosphate + (2E)-geranyl diphosphate = (2E,6E)-farnesyl diphosphate + diphosphate [RHEA:19361]
  isopentenyl diphosphate + (2E,6E)-farnesyl diphosphate = (2E,6E,10E)-geranylgeranyl diphosphate + diphosphate [RHEA:17653]
  Cofactors: Mg(2+)
  Location: Plastid, chloroplast stroma. Plastid, chromoplast
